Crosstalk between Hippo-YAP pathway and NFKB signaling
The Crosstalk Between Hippo-YAP Pathway and Innate Immunity. Shuai Wang, et al. Front Immunol. 2020;11:323. PMC7056731, F4

The crosstalk between Hippo-YAP pathway and NF-κB signaling. MST1/2 is activated via TLR2-MyD88-IRAK1/4 cascade during Mtb infection (a), and subsequently induce the expression of CXCL1 and CXCL2 by activating IRF3 (b). MST1 inhibits NF-κB activation via promoting IRAK1 degradation (c) and inhibiting LUBAC-mediated NEMO linear ubiquitination (d). MST1 is activated by TRAF2 after TNFα stimulation. NDR1 promotes the IL-17-induced inflammatory response by interact with TRAF3, which disrupts the IL-17R-Act1-TRAF6 complex (e). NDR1/2 inhibit inflammatory cytokine production by promoting Smurf1-mediated degradation of MEKK2 (f). YAP blocks NF-κB activation via promoting the TRAF6 degradation (g) or disrupting the interaction between TAK1 and IKKα/β (h). YAP/TAZ-TEADs complex inhibits the transcriptional activation of NF-κB targeted genes in low-density-cells (i). Long-term expression of YAP/TAZ in hepatocyte potently activates the expression of inflammatory factors (j). TNFα stimulation activates MST1 in a TRAF2 dependent manner (k). TAK1 directly phosphorylates YAP/TAZ, resulting in their degradation independent of LATS1/2 (l). MAP4K1 (m) and MAP4K3 (n) phosphorylate CARMA1 and PKC-θ, respectively, contributing to IKK and NF-κB activation. The crosstalk between Hippo-YAP and NF-κB signaling are highlighted with red color.

Text mining of the figure suggests these Homo sapiens genes: TLR1, TLR2, TLR5, TLR4, TLR7, TLR8, TLR9, MYD88, IRAK4, MST1, IRAK1, TRADD, TRAF2, TRAF5, TRAF3, LATS1, LATS2, TRAF6, IL17RC, TAB3, TAB2, TAB1, IRF3, CXCL2, CXCL1
Text mining of the figure suggests these Mus musculus genes: Tlr1, Tlr2, Tlr5, Tlr4, Tlr7, Tlr8, Tlr9, Myd88, Irak4, Mst1, Il17ra, Irak1, Tradd, Traf2, Traf5, Rip, Traf3, Lats1, Lats2, Traf6, Act1, Tab3, Tab2, Tab1, Irf3, Cxcl2, Cxcl1
